Usp13 (MGI:MGI:1919857)
Organism: Mus musculus
Type: Gene Ontology causal activity model

Annotated activities:
- Usp13 has cysteine-type deubiquitinase activity [PMID 26280536]
- Usp13 acts causally upstream of or within protein K63-linked deubiquitination [PMID 26280536]
- Usp13 acts causally upstream of or within protein K29-linked deubiquitination [PMID 26280536]
- Usp13 acts causally upstream of or within protein K6-linked deubiquitination [PMID 26280536]
- Usp13 acts causally upstream of or within protein stabilization [PMID 26280536]